Pathway: 3-deoxy-D-manno-octulosonate biosynthesis
Organism: Chromobacterium violaceum (strain ATCC 12472 / DSM 30191 / JCM 1249 / CCUG 213 / NBRC 12614 / NCIMB 9131 / NCTC 9757 / MK)

Class: Carbohydrate biosynthesis

Sub-pathway: 3-deoxy-D-manno-octulosonate from D-ribulose 5-phosphate
Step 2 of 3: 2-dehydro-3-deoxyphosphooctonate aldolase, gene kdsA (CV_2747), UniProt Q7NUF2, EC 2.5.1.55
  D-arabinose 5-phosphate + phosphoenolpyruvate + H2O = 3-deoxy-alpha-D-manno-2-octulosonate-8-phosphate + phosphate [RHEA:14053]
  Location: Cytoplasm
  Evidence for the pathway: by sequence model
